Ablim1 (MGI:MGI:1194500)
GO-CAM causal activity model. Organism: Mus musculus.

Annotated activities:
- Ablim1 has actin binding [PMID 9245787]
- Ablim1 acts causally upstream of or within lamellipodium assembly [PMID 22684256]
- Ablim1 acts causally upstream of or within positive regulation of transcription by RNA polymerase II [PMID 17194709]
- Ablim1 acts causally upstream of or within axon guidance [PMID 11163266]
- Ablim1 acts causally upstream of or within cilium assembly [PMID 22684256]
Other statements:
- Ablim1 (located in actin cytoskeleton) [PMID 9245787]
- Ablim1 (located in lamellipodium) [PMID 22684256]
- Ablim1 (located in postsynaptic density) [PMID 17114649]
- Ablim1 (located in stress fiber) [PMID 22684256]